galactosyldiacylglycerol alpha-2,3-sialyltransferase
Rhea reaction RHEA:11664

Enzyme classification: EC 2.4.3.5, galactosyldiacylglycerol alpha-2,3-sialyltransferase
Equation: a 1,2-diacyl-3-O-(beta-D-galactosyl)-sn-glycerol + CMP-N-acetyl-beta-neuraminate = a 1,2-diacyl-3-[3-(N-acetyl-alpha-D-neuraminyl)-beta-D-galactosyl]-sn-glycerol + CMP + H(+)
Left side:
- a 1,2-diacyl-3-O-(beta-D-galactosyl)-sn-glycerol [1,2-diacyl-3-β-D-galactosyl-sn-glycerol]: CHEBI:17615; formula C11H16O10R2, charge 0; SMILES [1*]C(=O)OC[C@H](CO[C@@H]1O[C@H](CO)[C@H](O)[C@H](O)[C@H]1O)OC([2*])=O
- CMP-N-acetyl-beta-neuraminate [CMP-N-acetyl-β-neuraminate(2−)]: CHEBI:57812; formula C20H29N4O16P, charge -2; SMILES CC(=O)N[C@H]1[C@H]([C@H](O)[C@H](O)CO)O[C@](OP(=O)([O-])OC[C@H]2O[C@@H](n3ccc(N)nc3=O)[C@H](O)[C@@H]2O)(C(=O)[O-])C[C@@H]1O
Right side:
- a 1,2-diacyl-3-[3-(N-acetyl-alpha-D-neuraminyl)-beta-D-galactosyl]-sn-glycerol [1,2-diacyl-3-[3-(α-D-N-acetylneuraminyl)-β-D-galactosyl]-sn-glycerol(1−)]: CHEBI:57832; formula C22H32NO18R2, charge -1; SMILES *C(=O)OC[C@H](CO[C@@H]1O[C@H](CO)[C@H](O)[C@H](O[C@]2(C(=O)[O-])C[C@H](O)[C@@H](NC(C)=O)[C@H]([C@H](O)[C@H](O)CO)O2)[C@H]1O)OC(*)=O
- CMP [cytidine 5'-monophosphate(2−)]: CHEBI:60377; formula C9H12N3O8P, charge -2; SMILES Nc1ccn([C@@H]2O[C@H](COP(=O)([O-])[O-])[C@@H](O)[C@H]2O)c(=O)n1
- H(+) [hydron]: CHEBI:15378; formula H, charge 1; SMILES [H+]
Reaction SMILES (left to right): [1*]C(=O)OC[C@H](CO[C@@H]1O[C@H](CO)[C@H](O)[C@H](O)[C@H]1O)OC([2*])=O.[H][C@@]1([C@H](O)[C@H](O)CO)O[C@](OP(=O)([O-])OC[C@H]2O[C@@H](N3C=CC(N)=NC3=O)[C@H](O)[C@@H]2O)(C(=O)[O-])C[C@H](O)[C@H]1NC(C)=O>>*C(=O)OC[C@H](CO[C@@H]1O[C@H](CO)[C@H](O)[C@H](O[C@]2(C(=O)[O-])C[C@H](O)[C@@H](NC(C)=O)[C@H]([C@H](O)[C@H](O)CO)O2)[C@H]1O)OC(*)=O.NC1=NC(=O)N([C@@H]2O[C@H](COP(=O)([O-])[O-])[C@@H](O)[C@H]2O)C=C1.[H+]
Status: approved, chemically balanced.
Gene Ontology function: GO:0047289 galactosyldiacylglycerol alpha-2,3-sialyltransferase activity
Cross-references: MetaCyc 2.4.99.5-RXN; KEGG R03468

Literature: PMID:7142179, PMID:7142180, PMID:7298658
